EC 4.2.1.130: D-lactate dehydratase (BRENDA) (part 3 of 4)
Reaction: (R)-lactate = 2-oxopropanal + H2O

Protein in Aspergillus niger: A0A3F3RGY7 [Kumar 2021]
Natural substrates and products in Aspergillus niger: 2-oxopropanal + H2O -> (R)-lactate [Kumar 2021]
Function in Aspergillus niger: evolution (evolution of glyoxalase III enzymes across prokaryotes and eukaryotes, with special emphasis on plants. GLYIII proteins are characterized by the presence of DJ-1_PfpI domains thereby, belonging to the DJ-1_PfpI protein superfamily. The analysis delineates evolution of double DJ-1_PfpI domains in plant GLYIII. Based on sequence and structural characteristics, plant GLYIII enzymes can be categorized into three different clusters, which followed different evolutionary trajectories. Glyoxalase III proteins from monocots and dicots group separately in each cluster and the each of the two domains of these proteins also cluster differentially. Glyoxalase III proteins have undergone significant evolutionary changes in plants, which is likely to confer diversity and flexibility in their functions) [Kumar 2021]; physiological function (glyoxalase III proteins in different systems demonstrate diverse functional capacities and play a vital role in oxidative stress response) [Kumar 2021]
Localisation in Aspergillus niger: cytoplasm [Kumar 2021]
Names used in Aspergillus niger: GLYIII1 [Kumar 2021]; glyoxalase III [Kumar 2021]

Protein in Bacillus cereus / Brassica rapa / Campylobacter jejuni / Echinops telfairi / Fibrobacter succinogenes / Oryza sativa / Physcomitrium patens / Populus trichocarpa / Solanum tuberosum / Triticum aestivum / Zea mays: studied in [Kumar 2021]
Natural substrates and products in Bacillus cereus / Brassica rapa / Campylobacter jejuni / Echinops telfairi / Fibrobacter succinogenes / Oryza sativa / Physcomitrium patens / Populus trichocarpa / Solanum tuberosum / Triticum aestivum / Zea mays: 2-oxopropanal + H2O -> (R)-lactate [Kumar 2021]
Function in Bacillus cereus / Brassica rapa / Campylobacter jejuni / Echinops telfairi / Fibrobacter succinogenes / Oryza sativa / Physcomitrium patens / Populus trichocarpa / Solanum tuberosum / Triticum aestivum / Zea mays: evolution (evolution of glyoxalase III enzymes across prokaryotes and eukaryotes, with special emphasis on plants. GLYIII proteins are characterized by the presence of DJ-1_PfpI domains thereby, belonging to the DJ-1_PfpI protein superfamily. The analysis delineates evolution of double DJ-1_PfpI domains in plant GLYIII. Based on sequence and structural characteristics, plant GLYIII enzymes can be categorized into three different clusters, which followed different evolutionary trajectories. Glyoxalase III proteins from monocots and dicots group separately in each cluster and the each of the two domains of these proteins also cluster differentially. Glyoxalase III proteins have undergone significant evolutionary changes in plants, which is likely to confer diversity and flexibility in their functions) [Kumar 2021]; physiological function (glyoxalase III proteins in different systems demonstrate diverse functional capacities and play a vital role in oxidative stress response) [Kumar 2021]
Localisation in Bacillus cereus / Brassica rapa / Campylobacter jejuni / Echinops telfairi / Fibrobacter succinogenes / Oryza sativa / Physcomitrium patens / Populus trichocarpa / Solanum tuberosum / Triticum aestivum / Zea mays: cytoplasm [Kumar 2021]
Names used in Bacillus cereus / Brassica rapa / Campylobacter jejuni / Echinops telfairi / Fibrobacter succinogenes / Oryza sativa / Physcomitrium patens / Populus trichocarpa / Solanum tuberosum / Triticum aestivum / Zea mays: GLYIII [Kumar 2021]; glyoxalase III [Kumar 2021]

Protein in Caldithrix abyssi: Calab_1552 (H1XQM6) [Kumar 2021]
Natural substrates and products in Caldithrix abyssi: 2-oxopropanal + H2O -> (R)-lactate [Kumar 2021]
Function in Caldithrix abyssi: evolution (evolution of glyoxalase III enzymes across prokaryotes and eukaryotes, with special emphasis on plants. GLYIII proteins are characterized by the presence of DJ-1_PfpI domains thereby, belonging to the DJ-1_PfpI protein superfamily. The analysis delineates evolution of double DJ-1_PfpI domains in plant GLYIII. Based on sequence and structural characteristics, plant GLYIII enzymes can be categorized into three different clusters, which followed different evolutionary trajectories. Glyoxalase III proteins from monocots and dicots group separately in each cluster and the each of the two domains of these proteins also cluster differentially. Glyoxalase III proteins have undergone significant evolutionary changes in plants, which is likely to confer diversity and flexibility in their functions) [Kumar 2021]; physiological function (glyoxalase III proteins in different systems demonstrate diverse functional capacities and play a vital role in oxidative stress response) [Kumar 2021]
Localisation in Caldithrix abyssi: cytoplasm [Kumar 2021]
Names used in Caldithrix abyssi: GLYIII1 [Kumar 2021]; glyoxalase III [Kumar 2021]

Protein in Chlamydomonas reinhardtii: CHLRE_01g056331v5 (A0A2K3E8F4) [Kumar 2021]
Natural substrates and products in Chlamydomonas reinhardtii: 2-oxopropanal + H2O -> (R)-lactate [Kumar 2021]
Function in Chlamydomonas reinhardtii: evolution (evolution of glyoxalase III enzymes across prokaryotes and eukaryotes, with special emphasis on plants. GLYIII proteins are characterized by the presence of DJ-1_PfpI domains thereby, belonging to the DJ-1_PfpI protein superfamily. The analysis delineates evolution of double DJ-1_PfpI domains in plant GLYIII. Based on sequence and structural characteristics, plant GLYIII enzymes can be categorized into three different clusters, which followed different evolutionary trajectories. Glyoxalase III proteins from monocots and dicots group separately in each cluster and the each of the two domains of these proteins also cluster differentially. Glyoxalase III proteins have undergone significant evolutionary changes in plants, which is likely to confer diversity and flexibility in their functions) [Kumar 2021]; physiological function (glyoxalase III proteins in different systems demonstrate diverse functional capacities and play a vital role in oxidative stress response) [Kumar 2021]
Localisation in Chlamydomonas reinhardtii: cytoplasm [Kumar 2021]
Names used in Chlamydomonas reinhardtii: GLYIII1 [Kumar 2021]; glyoxalase III [Kumar 2021]

Protein in Chlorella variabilis: CHLNCDRAFT_135695 (E1ZIT1) [Kumar 2021]
Natural substrates and products in Chlorella variabilis: 2-oxopropanal + H2O -> (R)-lactate [Kumar 2021]
Function in Chlorella variabilis: evolution (evolution of glyoxalase III enzymes across prokaryotes and eukaryotes, with special emphasis on plants. GLYIII proteins are characterized by the presence of DJ-1_PfpI domains thereby, belonging to the DJ-1_PfpI protein superfamily. The analysis delineates evolution of double DJ-1_PfpI domains in plant GLYIII. Based on sequence and structural characteristics, plant GLYIII enzymes can be categorized into three different clusters, which followed different evolutionary trajectories. Glyoxalase III proteins from monocots and dicots group separately in each cluster and the each of the two domains of these proteins also cluster differentially. Glyoxalase III proteins have undergone significant evolutionary changes in plants, which is likely to confer diversity and flexibility in their functions) [Kumar 2021]; physiological function (glyoxalase III proteins in different systems demonstrate diverse functional capacities and play a vital role in oxidative stress response) [Kumar 2021]
Localisation in Chlorella variabilis: cytoplasm [Kumar 2021]
Names used in Chlorella variabilis: GLYIII1 [Kumar 2021]; glyoxalase III [Kumar 2021]

Protein in Coraliomargarita akajimensis: Caka_0675 (D5EPG3) [Kumar 2021]
Natural substrates and products in Coraliomargarita akajimensis: 2-oxopropanal + H2O -> (R)-lactate [Kumar 2021]
Function in Coraliomargarita akajimensis: evolution (evolution of glyoxalase III enzymes across prokaryotes and eukaryotes, with special emphasis on plants. GLYIII proteins are characterized by the presence of DJ-1_PfpI domains thereby, belonging to the DJ-1_PfpI protein superfamily. The analysis delineates evolution of double DJ-1_PfpI domains in plant GLYIII. Based on sequence and structural characteristics, plant GLYIII enzymes can be categorized into three different clusters, which followed different evolutionary trajectories. Glyoxalase III proteins from monocots and dicots group separately in each cluster and the each of the two domains of these proteins also cluster differentially. Glyoxalase III proteins have undergone significant evolutionary changes in plants, which is likely to confer diversity and flexibility in their functions) [Kumar 2021]; physiological function (glyoxalase III proteins in different systems demonstrate diverse functional capacities and play a vital role in oxidative stress response) [Kumar 2021]
Localisation in Coraliomargarita akajimensis: cytoplasm [Kumar 2021]
Names used in Coraliomargarita akajimensis: GLYIII1 [Kumar 2021]; glyoxalase III [Kumar 2021]

Protein in Denitrovibrio acetiphilus: Dacet_0311 (D4H2Q0) [Kumar 2021]
Natural substrates and products in Denitrovibrio acetiphilus: 2-oxopropanal + H2O -> (R)-lactate [Kumar 2021]
Function in Denitrovibrio acetiphilus: evolution (evolution of glyoxalase III enzymes across prokaryotes and eukaryotes, with special emphasis on plants. GLYIII proteins are characterized by the presence of DJ-1_PfpI domains thereby, belonging to the DJ-1_PfpI protein superfamily. The analysis delineates evolution of double DJ-1_PfpI domains in plant GLYIII. Based on sequence and structural characteristics, plant GLYIII enzymes can be categorized into three different clusters, which followed different evolutionary trajectories. Glyoxalase III proteins from monocots and dicots group separately in each cluster and the each of the two domains of these proteins also cluster differentially. Glyoxalase III proteins have undergone significant evolutionary changes in plants, which is likely to confer diversity and flexibility in their functions) [Kumar 2021]; physiological function (glyoxalase III proteins in different systems demonstrate diverse functional capacities and play a vital role in oxidative stress response) [Kumar 2021]
Localisation in Denitrovibrio acetiphilus: cytoplasm [Kumar 2021]
Names used in Denitrovibrio acetiphilus: GLYIII1 [Kumar 2021]; glyoxalase III [Kumar 2021]

Protein in Drosophila melanogaster: dj-1beta (Q9VA37) [Kumar 2021]
Natural substrates and products in Drosophila melanogaster: 2-oxopropanal + H2O -> (R)-lactate [Kumar 2021]
Function in Drosophila melanogaster: evolution (evolution of glyoxalase III enzymes across prokaryotes and eukaryotes, with special emphasis on plants. GLYIII proteins are characterized by the presence of DJ-1_PfpI domains thereby, belonging to the DJ-1_PfpI protein superfamily. The analysis delineates evolution of double DJ-1_PfpI domains in plant GLYIII. Based on sequence and structural characteristics, plant GLYIII enzymes can be categorized into three different clusters, which followed different evolutionary trajectories. Glyoxalase III proteins from monocots and dicots group separately in each cluster and the each of the two domains of these proteins also cluster differentially. Glyoxalase III proteins have undergone significant evolutionary changes in plants, which is likely to confer diversity and flexibility in their functions) [Kumar 2021]; physiological function (glyoxalase III proteins in different systems demonstrate diverse functional capacities and play a vital role in oxidative stress response) [Kumar 2021]
Localisation in Drosophila melanogaster: cytoplasm [Kumar 2021]
Names used in Drosophila melanogaster: GLYIII [Kumar 2021]; glyoxalase III [Kumar 2021]

Protein in Ectocarpus siliculosus: GATase1_DJ-1 (D7FQJ0) [Kumar 2021]
Natural substrates and products in Ectocarpus siliculosus: 2-oxopropanal + H2O -> (R)-lactate [Kumar 2021]
Function in Ectocarpus siliculosus: evolution (evolution of glyoxalase III enzymes across prokaryotes and eukaryotes, with special emphasis on plants. GLYIII proteins are characterized by the presence of DJ-1_PfpI domains thereby, belonging to the DJ-1_PfpI protein superfamily. The analysis delineates evolution of double DJ-1_PfpI domains in plant GLYIII. Based on sequence and structural characteristics, plant GLYIII enzymes can be categorized into three different clusters, which followed different evolutionary trajectories. Glyoxalase III proteins from monocots and dicots group separately in each cluster and the each of the two domains of these proteins also cluster differentially. Glyoxalase III proteins have undergone significant evolutionary changes in plants, which is likely to confer diversity and flexibility in their functions) [Kumar 2021]; physiological function (glyoxalase III proteins in different systems demonstrate diverse functional capacities and play a vital role in oxidative stress response) [Kumar 2021]
Localisation in Ectocarpus siliculosus: cytoplasm [Kumar 2021]
Names used in Ectocarpus siliculosus: GLYIII1 [Kumar 2021]; glyoxalase III [Kumar 2021]

Protein in Entamoeba histolytica: EHI_027600 (C4M1U6) [Kumar 2021]
Natural substrates and products in Entamoeba histolytica: 2-oxopropanal + H2O -> (R)-lactate [Kumar 2021]
Function in Entamoeba histolytica: evolution (evolution of glyoxalase III enzymes across prokaryotes and eukaryotes, with special emphasis on plants. GLYIII proteins are characterized by the presence of DJ-1_PfpI domains thereby, belonging to the DJ-1_PfpI protein superfamily. The analysis delineates evolution of double DJ-1_PfpI domains in plant GLYIII. Based on sequence and structural characteristics, plant GLYIII enzymes can be categorized into three different clusters, which followed different evolutionary trajectories. Glyoxalase III proteins from monocots and dicots group separately in each cluster and the each of the two domains of these proteins also cluster differentially. Glyoxalase III proteins have undergone significant evolutionary changes in plants, which is likely to confer diversity and flexibility in their functions) [Kumar 2021]; physiological function (glyoxalase III proteins in different systems demonstrate diverse functional capacities and play a vital role in oxidative stress response) [Kumar 2021]
Localisation in Entamoeba histolytica: cytoplasm [Kumar 2021]
Names used in Entamoeba histolytica: GLYIII1 [Kumar 2021]; glyoxalase III [Kumar 2021]

Protein in Gemella haemolysans: GEMHA0001_0804 (C5NVZ3) [Kumar 2021]
Natural substrates and products in Gemella haemolysans: 2-oxopropanal + H2O -> (R)-lactate [Kumar 2021]
Function in Gemella haemolysans: evolution (evolution of glyoxalase III enzymes across prokaryotes and eukaryotes, with special emphasis on plants. GLYIII proteins are characterized by the presence of DJ-1_PfpI domains thereby, belonging to the DJ-1_PfpI protein superfamily. The analysis delineates evolution of double DJ-1_PfpI domains in plant GLYIII. Based on sequence and structural characteristics, plant GLYIII enzymes can be categorized into three different clusters, which followed different evolutionary trajectories. Glyoxalase III proteins from monocots and dicots group separately in each cluster and the each of the two domains of these proteins also cluster differentially. Glyoxalase III proteins have undergone significant evolutionary changes in plants, which is likely to confer diversity and flexibility in their functions) [Kumar 2021]; physiological function (glyoxalase III proteins in different systems demonstrate diverse functional capacities and play a vital role in oxidative stress response) [Kumar 2021]
Localisation in Gemella haemolysans: cytoplasm [Kumar 2021]
Names used in Gemella haemolysans: GLYIII [Kumar 2021]; glyoxalase III [Kumar 2021]

Protein in Genlisea aurea: M569_07425 (S8CKY5) [Kumar 2021]
Natural substrates and products in Genlisea aurea: 2-oxopropanal + H2O -> (R)-lactate [Kumar 2021]
Function in Genlisea aurea: evolution (evolution of glyoxalase III enzymes across prokaryotes and eukaryotes, with special emphasis on plants. GLYIII proteins are characterized by the presence of DJ-1_PfpI domains thereby, belonging to the DJ-1_PfpI protein superfamily. The analysis delineates evolution of double DJ-1_PfpI domains in plant GLYIII. Based on sequence and structural characteristics, plant GLYIII enzymes can be categorized into three different clusters, which followed different evolutionary trajectories. Glyoxalase III proteins from monocots and dicots group separately in each cluster and the each of the two domains of these proteins also cluster differentially. Glyoxalase III proteins have undergone significant evolutionary changes in plants, which is likely to confer diversity and flexibility in their functions) [Kumar 2021]; physiological function (glyoxalase III proteins in different systems demonstrate diverse functional capacities and play a vital role in oxidative stress response) [Kumar 2021]
Localisation in Genlisea aurea: cytoplasm [Kumar 2021]
Names used in Genlisea aurea: GLYIII1 [Kumar 2021]; glyoxalase III [Kumar 2021]

Protein in Helicobacter bilis: HRAG_00734 (C3XF88) [Kumar 2021]
Natural substrates and products in Helicobacter bilis: 2-oxopropanal + H2O -> (R)-lactate [Kumar 2021]
Function in Helicobacter bilis: evolution (evolution of glyoxalase III enzymes across prokaryotes and eukaryotes, with special emphasis on plants. GLYIII proteins are characterized by the presence of DJ-1_PfpI domains thereby, belonging to the DJ-1_PfpI protein superfamily. The analysis delineates evolution of double DJ-1_PfpI domains in plant GLYIII. Based on sequence and structural characteristics, plant GLYIII enzymes can be categorized into three different clusters, which followed different evolutionary trajectories. Glyoxalase III proteins from monocots and dicots group separately in each cluster and the each of the two domains of these proteins also cluster differentially. Glyoxalase III proteins have undergone significant evolutionary changes in plants, which is likely to confer diversity and flexibility in their functions) [Kumar 2021]; physiological function (glyoxalase III proteins in different systems demonstrate diverse functional capacities and play a vital role in oxidative stress response) [Kumar 2021]
Localisation in Helicobacter bilis: cytoplasm [Kumar 2021]
Names used in Helicobacter bilis: GLYIII [Kumar 2021]; glyoxalase III [Kumar 2021]

Protein in Hydra vulgaris: PARK7 (T2M6B2) [Kumar 2021]
Natural substrates and products in Hydra vulgaris: 2-oxopropanal + H2O -> (R)-lactate [Kumar 2021]
Function in Hydra vulgaris: evolution (evolution of glyoxalase III enzymes across prokaryotes and eukaryotes, with special emphasis on plants. GLYIII proteins are characterized by the presence of DJ-1_PfpI domains thereby, belonging to the DJ-1_PfpI protein superfamily. The analysis delineates evolution of double DJ-1_PfpI domains in plant GLYIII. Based on sequence and structural characteristics, plant GLYIII enzymes can be categorized into three different clusters, which followed different evolutionary trajectories. Glyoxalase III proteins from monocots and dicots group separately in each cluster and the each of the two domains of these proteins also cluster differentially. Glyoxalase III proteins have undergone significant evolutionary changes in plants, which is likely to confer diversity and flexibility in their functions) [Kumar 2021]; physiological function (glyoxalase III proteins in different systems demonstrate diverse functional capacities and play a vital role in oxidative stress response) [Kumar 2021]
Localisation in Hydra vulgaris: cytoplasm [Kumar 2021]
Names used in Hydra vulgaris: GLYIII1 [Kumar 2021]; glyoxalase III [Kumar 2021]

Protein in Hydrogenobaculum sp. / Prevotella denticola / Ralstonia solanacearum: B4U9D2 [Kumar 2021]
Natural substrates and products in Hydrogenobaculum sp. / Prevotella denticola / Ralstonia solanacearum: 2-oxopropanal + H2O -> (R)-lactate [Kumar 2021]
Function in Hydrogenobaculum sp. / Prevotella denticola / Ralstonia solanacearum: evolution (evolution of glyoxalase III enzymes across prokaryotes and eukaryotes, with special emphasis on plants. GLYIII proteins are characterized by the presence of DJ-1_PfpI domains thereby, belonging to the DJ-1_PfpI protein superfamily. The analysis delineates evolution of double DJ-1_PfpI domains in plant GLYIII. Based on sequence and structural characteristics, plant GLYIII enzymes can be categorized into three different clusters, which followed different evolutionary trajectories. Glyoxalase III proteins from monocots and dicots group separately in each cluster and the each of the two domains of these proteins also cluster differentially. Glyoxalase III proteins have undergone significant evolutionary changes in plants, which is likely to confer diversity and flexibility in their functions) [Kumar 2021]; physiological function (glyoxalase III proteins in different systems demonstrate diverse functional capacities and play a vital role in oxidative stress response) [Kumar 2021]
Localisation in Hydrogenobaculum sp. / Prevotella denticola / Ralstonia solanacearum: cytoplasm [Kumar 2021]
Names used in Hydrogenobaculum sp. / Prevotella denticola / Ralstonia solanacearum: GLYIII1 [Kumar 2021]; glyoxalase III [Kumar 2021]

Protein in Leishmania donovani: A0A3Q8IHS5 [Kumar 2021]
Natural substrates and products in Leishmania donovani: 2-oxopropanal + H2O -> (R)-lactate [Kumar 2021]
Function in Leishmania donovani: evolution (evolution of glyoxalase III enzymes across prokaryotes and eukaryotes, with special emphasis on plants. GLYIII proteins are characterized by the presence of DJ-1_PfpI domains thereby, belonging to the DJ-1_PfpI protein superfamily. The analysis delineates evolution of double DJ-1_PfpI domains in plant GLYIII. Based on sequence and structural characteristics, plant GLYIII enzymes can be categorized into three different clusters, which followed different evolutionary trajectories. Glyoxalase III proteins from monocots and dicots group separately in each cluster and the each of the two domains of these proteins also cluster differentially. Glyoxalase III proteins have undergone significant evolutionary changes in plants, which is likely to confer diversity and flexibility in their functions) [Kumar 2021]; physiological function (glyoxalase III proteins in different systems demonstrate diverse functional capacities and play a vital role in oxidative stress response) [Kumar 2021]
Localisation in Leishmania donovani: cytoplasm [Kumar 2021]
Names used in Leishmania donovani: GLYIII1 [Kumar 2021]; glyoxalase III [Kumar 2021]

Protein in Leptotrichia wadei: U2PWT7 [Kumar 2021]
Natural substrates and products in Leptotrichia wadei: 2-oxopropanal + H2O -> (R)-lactate [Kumar 2021]
Function in Leptotrichia wadei: evolution (evolution of glyoxalase III enzymes across prokaryotes and eukaryotes, with special emphasis on plants. GLYIII proteins are characterized by the presence of DJ-1_PfpI domains thereby, belonging to the DJ-1_PfpI protein superfamily. The analysis delineates evolution of double DJ-1_PfpI domains in plant GLYIII. Based on sequence and structural characteristics, plant GLYIII enzymes can be categorized into three different clusters, which followed different evolutionary trajectories. Glyoxalase III proteins from monocots and dicots group separately in each cluster and the each of the two domains of these proteins also cluster differentially. Glyoxalase III proteins have undergone significant evolutionary changes in plants, which is likely to confer diversity and flexibility in their functions) [Kumar 2021]; physiological function (glyoxalase III proteins in different systems demonstrate diverse functional capacities and play a vital role in oxidative stress response) [Kumar 2021]
Localisation in Leptotrichia wadei: cytoplasm [Kumar 2021]
Names used in Leptotrichia wadei: GLYIII2 [Kumar 2021]; glyoxalase III [Kumar 2021]

Protein in Mus musculus: Park7 (Q99LX0) [Kumar 2021]
Natural substrates and products in Mus musculus: 2-oxopropanal + H2O -> (R)-lactate [Kumar 2021]
Function in Mus musculus: evolution (evolution of glyoxalase III enzymes across prokaryotes and eukaryotes, with special emphasis on plants. GLYIII proteins are characterized by the presence of DJ-1_PfpI domains thereby, belonging to the DJ-1_PfpI protein superfamily. The analysis delineates evolution of double DJ-1_PfpI domains in plant GLYIII. Based on sequence and structural characteristics, plant GLYIII enzymes can be categorized into three different clusters, which followed different evolutionary trajectories. Glyoxalase III proteins from monocots and dicots group separately in each cluster and the each of the two domains of these proteins also cluster differentially. Glyoxalase III proteins have undergone significant evolutionary changes in plants, which is likely to confer diversity and flexibility in their functions) [Kumar 2021]; physiological function (glyoxalase III proteins in different systems demonstrate diverse functional capacities and play a vital role in oxidative stress response) [Kumar 2021]
Localisation in Mus musculus: cytoplasm [Kumar 2021]
Names used in Mus musculus: GLYIII1 [Kumar 2021]; glyoxalase III [Kumar 2021]

Protein in Mycoplasmopsis synoviae: MS53_0016 (Q4A733) [Kumar 2021]
Natural substrates and products in Mycoplasmopsis synoviae: 2-oxopropanal + H2O -> (R)-lactate [Kumar 2021]
Function in Mycoplasmopsis synoviae: evolution (evolution of glyoxalase III enzymes across prokaryotes and eukaryotes, with special emphasis on plants. GLYIII proteins are characterized by the presence of DJ-1_PfpI domains thereby, belonging to the DJ-1_PfpI protein superfamily. The analysis delineates evolution of double DJ-1_PfpI domains in plant GLYIII. Based on sequence and structural characteristics, plant GLYIII enzymes can be categorized into three different clusters, which followed different evolutionary trajectories. Glyoxalase III proteins from monocots and dicots group separately in each cluster and the each of the two domains of these proteins also cluster differentially. Glyoxalase III proteins have undergone significant evolutionary changes in plants, which is likely to confer diversity and flexibility in their functions) [Kumar 2021]; physiological function (glyoxalase III proteins in different systems demonstrate diverse functional capacities and play a vital role in oxidative stress response) [Kumar 2021]
Localisation in Mycoplasmopsis synoviae: cytoplasm [Kumar 2021]
Names used in Mycoplasmopsis synoviae: GLYIII1 [Kumar 2021]; glyoxalase III [Kumar 2021]

Protein in Paramecium tetraurelia: GSPATT00005847001 (A0BZM8) [Kumar 2021]
Natural substrates and products in Paramecium tetraurelia: 2-oxopropanal + H2O -> (R)-lactate [Kumar 2021]
Function in Paramecium tetraurelia: evolution (evolution of glyoxalase III enzymes across prokaryotes and eukaryotes, with special emphasis on plants. GLYIII proteins are characterized by the presence of DJ-1_PfpI domains thereby, belonging to the DJ-1_PfpI protein superfamily. The analysis delineates evolution of double DJ-1_PfpI domains in plant GLYIII. Based on sequence and structural characteristics, plant GLYIII enzymes can be categorized into three different clusters, which followed different evolutionary trajectories. Glyoxalase III proteins from monocots and dicots group separately in each cluster and the each of the two domains of these proteins also cluster differentially. Glyoxalase III proteins have undergone significant evolutionary changes in plants, which is likely to confer diversity and flexibility in their functions) [Kumar 2021]; physiological function (glyoxalase III proteins in different systems demonstrate diverse functional capacities and play a vital role in oxidative stress response) [Kumar 2021]
Localisation in Paramecium tetraurelia: cytoplasm [Kumar 2021]
Names used in Paramecium tetraurelia: GLYIII1 [Kumar 2021]; glyoxalase III [Kumar 2021]

Protein in Phaeodactylum tricornutum: PHATRDRAFT_9266 (B7FPE0) [Kumar 2021]
Natural substrates and products in Phaeodactylum tricornutum: 2-oxopropanal + H2O -> (R)-lactate [Kumar 2021]
Function in Phaeodactylum tricornutum: evolution (evolution of glyoxalase III enzymes across prokaryotes and eukaryotes, with special emphasis on plants. GLYIII proteins are characterized by the presence of DJ-1_PfpI domains thereby, belonging to the DJ-1_PfpI protein superfamily. The analysis delineates evolution of double DJ-1_PfpI domains in plant GLYIII. Based on sequence and structural characteristics, plant GLYIII enzymes can be categorized into three different clusters, which followed different evolutionary trajectories. Glyoxalase III proteins from monocots and dicots group separately in each cluster and the each of the two domains of these proteins also cluster differentially. Glyoxalase III proteins have undergone significant evolutionary changes in plants, which is likely to confer diversity and flexibility in their functions) [Kumar 2021]; physiological function (glyoxalase III proteins in different systems demonstrate diverse functional capacities and play a vital role in oxidative stress response) [Kumar 2021]
Localisation in Phaeodactylum tricornutum: cytoplasm [Kumar 2021]
Names used in Phaeodactylum tricornutum: GLYIII1 [Kumar 2021]; glyoxalase III [Kumar 2021]

Protein in Plasmodium falciparum: PF3D7_0627500 (C6KTB1) (isolate 3D7) [Kumar 2021]
Natural substrates and products in Plasmodium falciparum: 2-oxopropanal + H2O -> (R)-lactate [Kumar 2021]
Function in Plasmodium falciparum: evolution (evolution of glyoxalase III enzymes across prokaryotes and eukaryotes, with special emphasis on plants. GLYIII proteins are characterized by the presence of DJ-1_PfpI domains thereby, belonging to the DJ-1_PfpI protein superfamily. The analysis delineates evolution of double DJ-1_PfpI domains in plant GLYIII. Based on sequence and structural characteristics, plant GLYIII enzymes can be categorized into three different clusters, which followed different evolutionary trajectories. Glyoxalase III proteins from monocots and dicots group separately in each cluster and the each of the two domains of these proteins also cluster differentially. Glyoxalase III proteins have undergone significant evolutionary changes in plants, which is likely to confer diversity and flexibility in their functions) [Kumar 2021]; physiological function (glyoxalase III proteins in different systems demonstrate diverse functional capacities and play a vital role in oxidative stress response) [Kumar 2021]
Localisation in Plasmodium falciparum: cytoplasm [Kumar 2021]
Names used in Plasmodium falciparum: GLYIII1 [Kumar 2021]; glyoxalase III [Kumar 2021]

Protein in Pseudanabaena biceps: Pse7429DRAFT_0882 (L8N6I4) [Kumar 2021]
Natural substrates and products in Pseudanabaena biceps: 2-oxopropanal + H2O -> (R)-lactate [Kumar 2021]
Function in Pseudanabaena biceps: evolution (evolution of glyoxalase III enzymes across prokaryotes and eukaryotes, with special emphasis on plants. GLYIII proteins are characterized by the presence of DJ-1_PfpI domains thereby, belonging to the DJ-1_PfpI protein superfamily. The analysis delineates evolution of double DJ-1_PfpI domains in plant GLYIII. Based on sequence and structural characteristics, plant GLYIII enzymes can be categorized into three different clusters, which followed different evolutionary trajectories. Glyoxalase III proteins from monocots and dicots group separately in each cluster and the each of the two domains of these proteins also cluster differentially. Glyoxalase III proteins have undergone significant evolutionary changes in plants, which is likely to confer diversity and flexibility in their functions) [Kumar 2021]; physiological function (glyoxalase III proteins in different systems demonstrate diverse functional capacities and play a vital role in oxidative stress response) [Kumar 2021]
Localisation in Pseudanabaena biceps: cytoplasm [Kumar 2021]
Names used in Pseudanabaena biceps: GLYIII1 [Kumar 2021]; glyoxalase III [Kumar 2021]

References:
[Kumar 2021] Kumar, B.; Kaur, C.; Pareek, A.; Sopory, S.K.; Singla-Pareek, S.L. Tracing the evolution of plant glyoxalase III enzymes for structural and functional divergence (2021), Antioxidants (Basel), 10, 648.